EC 1.14.19.10: icosanoyl-CoA 5-desaturase

Reaction catalysed:
- eicosanoyl-CoA + 2 Fe(II)-[cytochrome b5] + O2 + 2 H(+) = (5Z)-eicosenoyl-CoA + 2 Fe(III)-[cytochrome b5] + 2 H2O
Other names: acyl-CoA Delta(5)-desaturase
Comments:
- The enzyme, characterized from the plant Limnanthes douglasii (meadowfoam), is involved in the biosynthesis of (5Z)-icos-5-enoate, an unusual monounsaturated fatty acid that makes up to 60% of the total fatty acids in Limnanthes sp. seed oil.
- The enzyme only acts on saturated fatty acids.
Class: Oxidoreductases (EC 1.-.-.-) > Acting on paired donors, with incorporation or reduction of molecular oxygen. The oxygen incorporated need not be derived from O2 (EC 1.14.-.-) > With oxidation of a pair of donors resulting in the reduction of molecular oxygen to two molecules of water (EC 1.14.19.-)
Rhea reactions: eicosanoyl-CoA + 2 Fe(II)-[cytochrome b5] + O2 + 2 H(+) = (5Z)-eicosenoyl-CoA + 2 Fe(III)-[cytochrome b5] + 2 H2O (RHEA:45464)
Cofactors recorded on its proteins: Fe(2+) (1)
Pathways recorded on its proteins:
- Lipid metabolism; monounsaturated fatty acid biosynthesis (1)

Swiss-Prot proteins (1 in 1 organisms):
- Limnanthes douglasii (Douglas' meadowfoam): Q9FV68
